Emerging roles of YAP and TAZ in cancer
The emerging roles of YAP and TAZ in cancer. Toshiro Moroishi, et al. Nat Rev Cancer. ;15(2):73-79. PMC4562315, F1

The core inhibitory kinase module is composed of two groups of kinases, the mammalian STE20-like protein kinase 1 (MST1) and MST2, and the large tumour suppressor 1 (LATS1) and LATS2, in combination with their activating adaptor proteins, salvador family WW domain-containing protein 1 (SAV1), MOB kinase activator 1A (MOB1A) and MOB1B. The transcriptional module is composed of the transcriptional co-activators yes-associated protein (YAP) and its paralogue, transcriptional co-activator with PDZ-binding motif (TAZ), and the TEA domain family members (TEAD1–TEAD4). When the upstream kinase module is activated, LATS1 and LATS2 phosphorylate YAP and TAZ, which leads to inhibition of the transcriptional activity through 14-3-3-mediated cytoplasmic retention of YAP and TAZ priming them for ubiquitin-mediated proteasomal degradation,. Neurofibromin 2 (NF2) is an additional and potent activator of LATS1 and LATS2 (indicated by the dashed arrow) but is devoid of kinase activity. A yet unidentified kinase (or several of them) may directly phosphorylate LATS1 and LATS2 on the key activation site(s) in a MST1- and MST2-independent manner (indicated by the dashed arrow); when this site is not phosphorylated, the Hippo–LATS pathway is ‘off’. When YAP and TAZ are not phosphorylated by LATS kinases, they translocate to the nucleus and bind to sequence specific transcription factors TEAD1–TEAD4 (and other transcription factors, such as SMAD, RUNX, TP73, TBX5 and PAX), which enables the transcription of target genes encoding proteins that are involved in cell proliferation and survival,. AMOTL2, angiomotin-like protein 2; AREG, amphiregulin; BIRC5, baculoviral IAP repeat-containing protein 5; CTGF, connective tissue growth factor; CYR61, cysteine-rich angiogenic inducer 61; TF, transcription factor.

Candidate Homo sapiens genes, from OCR of the figure and alias matching: NF2, MST1, SAV1, LATS1, LATS2, MOB1B, MOB1A, AMOTL2, AREG, BIRC5
Candidate Mus musculus genes, from OCR of the figure and alias matching: Nf2, Mst1, Sav1, Lats1, Lats2, Mob1b, Mob1a, Amotl2, Areg, Birc5
